cholesterol biosynthesis III (via desmosterol)

Source: MetaCyc pathway diagram

Processes:
1. H+ + NAD(P)H + 2 (2E,6E)-farnesyl diphosphate => squalene + 2 diphosphate + NAD(P)+
   catalysed by: SQS [endoplasmic reticulum]; lycopaoctaene synthase; squalene synthase; SQS1 [endoplasmic reticulum]; squalene synthetase
2. a reduced [NADPH-hemoprotein reductase] + O2 + squalene => an oxidized [NADPH-hemoprotein reductase] + (3S)-2,3-epoxy-2,3-dihydrosqualene + H2O
   catalysed by: squalene monooxygenase [endoplasmic reticulum] (needs or is activated by FAD [endoplasmic reticulum]) (inhibited by tellurite [endoplasmic reticulum], selenite [endoplasmic reticulum]); squalene monooxygenase (needs or is activated by NADPH, FAD) (inhibited by terbinafine); squalene monooxygenase; squalene epoxidase
3. (3S)-2,3-epoxy-2,3-dihydrosqualene => lanosterol
   catalysed by: lanosterol synthase [endoplasmic reticulum] (inhibited by Ro 48-8701 [endoplasmic reticulum]); Osc; 2,3-oxidosqualene-lanosterol cyclase [mitochondrial membrane part]
4. lanosterol + NADPH + O2 + H+ => NADP+ + 14-hydroxylanosterol + H2O
   catalysed by: CYPL1 [endoplasmic reticulum] (inhibited by ketoconazole [endoplasmic reticulum], miconazole [endoplasmic reticulum])
5. O2 + H+ + 14-hydroxylanosterol + NADPH => 2 H2O + NADP+ + 14-oxolanosterol
   catalysed by: CYPL1 [endoplasmic reticulum]
6. O2 + NADPH + 14-oxolanosterol => H2O + NADP+ + 4,4-dimethyl-cholesta-8,14,24-trienol + formate
   catalysed by: CYPL1 [endoplasmic reticulum]
7. 4,4-dimethyl-cholesta-8,14,24-trienol + NADPH + H+ => NADP+ + 4,4-dimethylzymosterol
   catalysed by: C-14 sterol reductase (inhibited by fenpropimorph); LMN2R [nuclear inner membrane] (inhibited by cis-fenpropimorph [nuclear inner membrane], 2,6-dimethyl-4-tridecyl-morpholine [nuclear inner membrane])
8. 2 H+ + O2 + 2 a ferrocytochrome b5 + 4,4-dimethylzymosterol => 2 a ferricytochrome b5 + H2O + 4α-hydroxymethyl-4β-methyl-5α-cholesta-8,24-dien-3β-ol
   catalysed by: C-4 methyl sterol oxidase [endoplasmic reticulum membrane]; C-4 methyl sterol oxidase
9. O2 + 2 H+ + 4α-hydroxymethyl-4β-methyl-5α-cholesta-8,24-dien-3β-ol + 2 a ferrocytochrome b5 => 2 a ferricytochrome b5 + 4α-formyl-4β-methyl-5α-cholesta-8,24-dien-3β-ol + 2 H2O
   catalysed by: C-4 methyl sterol oxidase [endoplasmic reticulum membrane]; C-4 methyl sterol oxidase
10. O2 + H+ + 4α-formyl-4β-methyl-5α-cholesta-8,24-dien-3β-ol + 2 a ferrocytochrome b5 => H2O + 2 a ferricytochrome b5 + 4α-carboxy-4β-methyl-5α-cholesta-8,24-dien-3β-ol
   catalysed by: C-4 methyl sterol oxidase [endoplasmic reticulum membrane]; C-4 methyl sterol oxidase
11. 3-dehydro-4-methylzymosterol + H+ + NADPH => NADP+ + 4α-methyl-zymosterol
   catalysed by: 3-keto-steroid reductase [endoplasmic reticulum membrane]; 3-keto sterol reductase [endoplasmic reticulum lumen]
12. 2 a ferrocytochrome b5 + 2 H+ + O2 + 4α-methyl-zymosterol => H2O + 2 a ferricytochrome b5 + 4α-hydroxymethyl-5α-cholesta-8,24-dien-3β-ol
   catalysed by: C-4 methyl sterol oxidase; C-4 methyl sterol oxidase [endoplasmic reticulum membrane]
13. 2 a ferrocytochrome b5 + 4α-hydroxymethyl-5α-cholesta-8,24-dien-3β-ol + 2 H+ + O2 => 4α-formyl-5α-cholesta-8,24-dien-3β-ol + 2 a ferricytochrome b5 + 2 H2O
   catalysed by: C-4 methyl sterol oxidase; C-4 methyl sterol oxidase [endoplasmic reticulum membrane]
14. O2 + H+ + 2 a ferrocytochrome b5 + 4α-formyl-5α-cholesta-8,24-dien-3β-ol => 2 a ferricytochrome b5 + H2O + 4α-carboxy-5α-cholesta-8,24-dien-3β-ol
   catalysed by: C-4 methyl sterol oxidase [endoplasmic reticulum membrane]; C-4 methyl sterol oxidase
15. NAD(P)+ + 4α-carboxy-5α-cholesta-8,24-dien-3β-ol => CO2 + NAD(P)H + zymosterone
   catalysed by: H105e3; C-3 sterol dehydrogenase [endoplasmic reticulum lumen]
16. zymosterone + H+ + NADPH => zymosterol + NADP+
   catalysed by: 3-keto-steroid reductase [endoplasmic reticulum membrane]; 3-keto sterol reductase [endoplasmic reticulum lumen]
17. zymosterol => 5α-cholesta-7,24-dien-3β-ol
   catalysed by: 3-β-hydroxysteroid-Δ8-Δ7-isomerase (inhibited by 25-azacholesterol, 2,6-dimethyl-4-tridecyl-morpholine, tamoxifen, emopamil)
18. 2 a ferrocytochrome b5 + 2 H+ + O2 + 5α-cholesta-7,24-dien-3β-ol => 7-dehydrodesmosterol + 2 a ferricytochrome b5 + 2 H2O
   catalysed by: lathosterol oxidase [endoplasmic reticulum membrane]; DWF7
19. 7-dehydrodesmosterol + H+ + NADPH => desmosterol + NADP+
   catalysed by: sterol Δ7 reductase [endoplasmic reticulum]
20. H+ + desmosterol + NADPH => cholesterol + NADP+
   catalysed by: desmosterol reductase [endoplasmic reticulum membrane]; 24-dehydrocholesterol reductase precursor; DWF1 [endoplasmic reticulum]
21. 3-dehydro-4-methylzymosterol + NAD(P)H + CO2 => NAD(P)+ + 4α-carboxy-4β-methyl-5α-cholesta-8,24-dien-3β-ol
   catalysed by: C-3 sterol dehydrogenase [endoplasmic reticulum lumen]; 3β-hydroxysteroid dehydrogenase/C4-decarboxylase; H105e3

Identifier: PWY66-4
